Panel A illustrates the mechanisms of midzone and peripheral fission
Mitochondrial regulation of lactylation in sepsis-induced cardiomyopathy. Yiyue Zhong, et al. Crit Care. 2026;30(NA). PMC12821899, F1

Panel A illustrates the mechanisms of midzone and peripheral fission. Panel B depicts the fate of daughter mitochondria resulting from each fission type. Red arrows denote pathways associated with peripheral fission (<25% from the tip), and black arrows indicate midzone fission (central 50% region). Dynamin-related protein 1 (Drp1) coordinates both types of fission. Midzone fission (Panel A, left): The endoplasmic reticulum (ER) anchors to mitochondria via PDZD8 contact sites. Inverted formin 2 (INF2)-dependent actin polymerization drives preconstriction. Mitochondrial fission factor (MFF) forms high-intensity clusters (2× brighter than the periphery) that recruit Drp1. Peripheral fission (Panel A, right): Lysosomes dock via TBC1D15 at mitochondrial tips. The mitochondrial fission 1 protein (Fis1) is enriched at damage sites to recruit Drp1 and Parkin. Fate of daughter mitochondria (Panel B): Midzone fission generates functional mitochondria with intact mitochondrial DNA (mtDNA) and membrane potential (ΔΨm), supporting biogenesis. Peripheral fission produces small fragments that sequester damaged components with low ΔΨm and increased reactive oxygen species/calcium (ROS/Ca²⁺) levels. These components are targeted by autophagosomes but cannot be degraded because of impaired lysosomal clearance

Candidate Homo sapiens genes, from OCR of the figure and alias matching: MFF, PDZD8, INF2, FIS1, TBC1D15, TFEB, NLRP3
